The biosynthetic pathway of peptidoglycan and mycolylarabinogalactan in M
Fluorescence-based Assay for Polyprenyl phosphate-GlcNAc-1-phosphate transferase (WecA) and Identification of novel antimycobacterial WecA inhibitors. Katsuhiko Mitachi, et al. Anal Biochem. ;512:78-90. PMC5012913, F1

The biosynthetic pathway of peptidoglycan and mycolylarabinogalactan in M. tuberculosis.Inhibition of WecA may prevent the biosynthesis of mycolylarabinogalactan conjugate, the essential component of the cell wall for M. tuberculosis to survive in macrophages.

Automatic matches of the figure's words to Homo sapiens gene names (unchecked): ME2
